SLC12A6: pathway-derived functional interactions
Reactome functional interaction network. Organism: Homo sapiens.

- SLC12A6 is acted on by [expression control] USF2.